Protein: CDK5 (cyclin dependent kinase 5)
Species: Homo sapiens
Database: PhosphoSitePlus regulatory sites
Protein type: Cell cycle regulation; EC 2.7.11.1; KINASE; Kinase, protein; Protein kinase, CMGC; Protein kinase, Ser/Thr (non-receptor)
UniProt: Q00535

Modified sites with a known effect (5):
- Y15 phosphorylation: EKIGEGTyGTVFKAK | domain Pkinase | function: phosphorylation | note: induces phosphorylation of its substrate STAT3 | PMID 20516069
- K33 acetylation: THEIVALkRVRLDDD | domain Pkinase | function: molecular association, regulation; intracellular localization; enzymatic activity, inhibited; enzymatic activity, induced | process: cell growth, inhibited; transcription, inhibited | other binding: Other (disrupted) | note: pracinostat induces mitofission-associated cell death (MFAD) by inducing K33 acetylation; inhibits ATP binding | PMID 30209341; 38024857
- S47 phosphorylation: DDEGVPSsALREICL | domain Pkinase | function: molecular association, regulation; enzymatic activity, inhibited | process: cell growth, induced; cell motility, inhibited | protein binding: CDK5R1 (disrupted) | PMID 30217452
- T77 phosphorylation: LHSDKKLtLVFEFCD | domain Pkinase | function: enzymatic activity, inhibited | PMID 29511352
- S159 phosphorylation: GIPVRCYsAEVVTLW | domain Pkinase | function: enzymatic activity, induced | note: Cdk5 is activated after phosphorylation by CK1 in vitro. | PMID 10500146
